Target: HAAO
Organism: Homo sapiens
Identifier: P46952
Protein name: 3-hydroxyanthranilate 3,4-dioxygenase

Regulation collected from pathway and interaction resources:
1. TP73 (Tumor protein p73) regulates transcription of HAAO [HTRIdb; PMID 21245298]
2. Binding partners, no direction known: GAD1 [HPRD, HuRI, IntAct, SPIKE; PMID 16189514, 25416956, 31515488, 32296183]

Intercellular roles and location: intracellular